# sepiapterin reductase (L-threo-7,8-dihydrobiopterin-forming)
EC 1.1.1.325
Class: Oxidoreductases > Acting on the CH-OH group of donors > With NAD+ or NADP+ as acceptor
Systematic name: L-threo-7,8-dihydrobiopterin:NADP+ oxidoreductase

[Reaction]
  (1) L-threo-7,8-dihydrobiopterin + NADP+ = sepiapterin + NADPH + H+
  (2) L-threo-tetrahydrobiopterin + 2 NADP+ = 6-pyruvoyl-5,6,7,8-tetrahydropterin + 2 NADPH + 2 H+

[Reactions in KEGG]
  L-threo-7,8-Dihydrobiopterin + NADP+ <=> Sepiapterin + NADPH + H+ (R09989)
  L-threo-Tetrahydrobiopterin + 2 NADP+ <=> 6-Pyruvoyltetrahydropterin + 2 NADPH + 2 H+ (R09990)

[Substrates]
  L-threo-7,8-dihydrobiopterin; NADP+; L-threo-tetrahydrobiopterin

[Products]
  sepiapterin; NADPH; H+; 6-pyruvoyl-5,6,7,8-tetrahydropterin

[Pathways]
  Folate biosynthesis (map00790)
  Metabolic pathways (map01100)

[Comment]
  This enzyme, isolated from the bacterium Chlorobium tepidum, catalyses the final step in the de novo synthesis of tetrahydrobiopterin from GTP. cf. EC 1.1.1.153, sepiapterin reductase (L-erythro-7,8-dihydrobiopterin-forming).

[Orthologs]
  sepiapterin reductase (spr1, K17745)

[History]
  EC 1.1.1.325 created 2012

[References]
  Cho SH et al. Sepiapterin reductase producing L-threo-dihydrobiopterin from Chlorobium tepidum. Biochem J 340 ( Pt 2):497-503 (1999) PMID:10333495
  Supangat S et al. Expression, purification, crystallization and preliminary X-ray analysis of sepiapterin reductase from Chlorobium tepidum. Acta Crystallogr Sect F Struct Biol Cryst Commun 61:202-4 (2005) PMID:16510994
